# TRAK1
Organism: Homo sapiens

Complexes listed under this subunit:
DISC1-TRAK1 complex: DISC1, TRAK1 [CORUM; PMID 24092329]
MIRO2-Milton complex: RHOT2, TRAK1 [CORUM, Compleat; PMID 19152501]
PINK1-MIRO2-Milton complex: RHOT2, PINK1, TRAK1 [CORUM, Compleat; PMID 19152501]